# Fads1 (Acyl-CoA (8-3)-desaturase, Q920R3), Rattus norvegicus

Lipid metabolism enzyme curated in SwissLipids (SLP:000001191). Curated reactions: 2.

- (11E)-octadecenoyl-CoA + 2 [Fe(II)-cytochrome b5] + 2 H+ + O2 => (5Z,11E)-octadecadienoyl-CoA + 2 [Fe(III)-cytochrome b5] + 2 H2O [RHEA:46061]
- 2 H(+) + O2 + (8Z,11Z,14Z)-eicosatrienoyl-CoA + 2 [Fe(II)-cytochrome b5] => (5Z,8Z,11Z,14Z)-eicosatetraenoyl-CoA + 2 H2O + 2 [Fe(III)-cytochrome b5] [RHEA:46425]